Organism: Streptococcus thermophilus (strain ATCC BAA-491 / LMD-9)

Sub-pathway: NAD(+) from deamido-NAD(+) (ammonia route)
Step 1 of 1: NH(3)-dependent NAD(+) synthetase, gene nadE (STER_0274), UniProt Q03MI7, EC 6.3.1.5
  deamido-NAD(+) + NH4(+) + ATP = AMP + diphosphate + NAD(+) + H(+) [RHEA:21188]
  Evidence for the pathway: by sequence model

Pathway: NAD(+) biosynthesis (cofactor biosynthesis) in Streptococcus thermophilus (strain ATCC BAA-491 / LMD-9).
